Caption: Schematic diagram of the effect of miconazole on nerve damage postcrush. Miconazole exerts neuroprotection by phenotypic modulation of the macrophage shift and suppression of NF‐κB signaling. Miconazole inhibits IκB phosphorylation and decreases NF‐κB translocation into nuclei, which activates downstream gene transcription. Thus, expression of proinflammatory cytokines is suppressed and the polarization of macrophages shifts to the M2 phenotype
Paper: Miconazole alleviates peripheral nerve crush injury by mediating a macrophage phenotype change through the NF‐κB pathway. Liangliang Zhang, et al. Brain Behav. 2019 Oct;9(10):e01400. PMC6790322, F5
Pathway figure: Schematic diagram of the effect of miconazole on nerve damage postcrush
